4-chloro-2-cresol
Rattus norvegicus, Comparative Toxicogenomics Database, MeSH C019292

4-chloro-2-cresol binds to protein:
- Ar (PMID 14565775)
